phenylglyoxylic acid
Canis lupus familiaris, Comparative Toxicogenomics Database, MeSH C012482

Interactions in context:
- DHRS4 protein results in increased reduction of phenylglyoxylic acid (PMID 17827741)
